Curated chemical-gene interactions, Comparative Toxicogenomics Database
Organism: Homo sapiens

Interactions in context:
- [CYP17A1 protein results in increased hydroxylation of Progesterone] which results in increased chemical synthesis of the compound (PMID 17194026)

Compound: 16-hydroxyprogesterone (MeSH C018975)
